1-hexadecanoyl-2-(8Z,11Z,14Z-eicosatrienoyl)-sn-glycero-3-phosphocholine + cholesterol = cholesteryl (8Z,11Z,14Z)-eicosatrienoate + 1-hexadecanoyl-sn-glycero-3-phosphocholine
Rhea reaction RHEA:53464

Left side:
- 1-hexadecanoyl-2-(8Z,11Z,14Z-eicosatrienoyl)-sn-glycero-3-phosphocholine [1-hexadecanoyl-2-[(8Z,11Z,14Z)-eicosatrienoyl]-sn-glycero-3-phosphocholine]: CHEBI:86121; formula C44H82NO8P, charge 0; SMILES CCCCC/C=C\C/C=C\C/C=C\CCCCCCC(=O)O[C@H](COC(=O)CCCCCCCCCCCCCCC)COP(=O)([O-])OCC[N+](C)(C)C
- cholesterol: CHEBI:16113; formula C27H46O, charge 0; SMILES CC(C)CCC[C@@H](C)[C@H]1CC[C@H]2[C@@H]3CC=C4C[C@@H](O)CC[C@]4(C)[C@H]3CC[C@]12C
Right side:
- cholesteryl (8Z,11Z,14Z)-eicosatrienoate [cholesteryl all-cis-icosa-8,11,14-trienoate]: CHEBI:84346; formula C47H78O2, charge 0; SMILES CCCCC/C=C\C/C=C\C/C=C\CCCCCCC(=O)O[C@H]1CC[C@@]2(C)C(=CC[C@H]3[C@@H]4CC[C@H]([C@H](C)CCCC(C)C)[C@@]4(C)CC[C@@H]32)C1
- 1-hexadecanoyl-sn-glycero-3-phosphocholine: CHEBI:72998; formula C24H50NO7P, charge 0; SMILES CCCCCCCCCCCCCCCC(=O)OC[C@@H](O)COP(=O)([O-])OCC[N+](C)(C)C
Reaction SMILES (left to right): CCCCC/C=C\C/C=C\C/C=C\CCCCCCC(=O)O[C@H](COC(=O)CCCCCCCCCCCCCCC)COP(=O)([O-])OCC[N+](C)(C)C.[H][C@@]12C/C=C3/C[C@@H](O)CC[C@]3(C)[C@@]1([H])CC[C@@]1(C)[C@@]2([H])CC[C@]1([H])[C@H](C)CCCC(C)C>>[H][C@@]12C/C=C3/C[C@@H](OC(=O)CCCCCC/C=C\C/C=C\C/C=C\CCCCC)CC[C@]3(C)[C@@]1([H])CC[C@@]1(C)[C@@]2([H])CC[C@]1([H])[C@H](C)CCCC(C)C.CCCCCCCCCCCCCCCC(=O)OC[C@@H](O)COP(=O)([O-])OCC[N+](C)(C)C
Status: approved, chemically balanced.
Gene Ontology function: GO:0004607 phosphatidylcholine-sterol O-acyltransferase activity
Specific form of: a 1-hexadecanoyl-2-acyl-sn-glycero-3-phosphocholine + cholesterol = a cholesterol ester + 1-hexadecanoyl-sn-glycero-3-phosphocholine (RHEA:53452)

Enzymes curated in Swiss-Prot (5 proteins, 5 organisms):
- Homo sapiens (Human): LCAT, Phosphatidylcholine-sterol acyltransferase (P04180; physiological direction left-to-right; experimental; PMID:14636062)
- Mus musculus (Mouse): Lcat, Phosphatidylcholine-sterol acyltransferase (P16301; physiological direction left-to-right; by similarity)
- Oryctolagus cuniculus (Rabbit): LCAT, Phosphatidylcholine-sterol acyltransferase (P53761; physiological direction left-to-right; by similarity)
- Rattus norvegicus (Rat): Lcat, Phosphatidylcholine-sterol acyltransferase (P18424; physiological direction left-to-right; by similarity)
- Sus scrofa (Pig): LCAT, Phosphatidylcholine-sterol acyltransferase (P30930; physiological direction left-to-right; by similarity)

Literature: PMID:14636062
